A drug

## Properties
- Formula: LiHO. H2O
- Exact mass: 42.0293
- Mol weight: 41.99

## Efficacy
- Antimanic

The drug described above: Lithium hydroxide (USP)
KEGG drug D04750

## Classification
- Anatomical Therapeutic Chemical (ATC) classification > N NERVOUS SYSTEM > N05 PSYCHOLEPTICS > N05A ANTIPSYCHOTICS > N05AN Lithium > N05AN01 Lithium

## Comment
- ATC code: N05AN01
- Chemical structure group: DG00903
- Product (DG00903): D00801<JP/US> D04749<US>

## Cross-references
- CAS: 1310-66-3
- PubChem: 47206569
- J-GLOBAL: J550.726J
